Possible Homo sapiens genes, matched automatically to the figure's text: VEGFA, FLT3, KIT, RAF1
Possible Mus musculus genes, matched automatically to the figure's text: Vegfa, Flt3, Kit, Raf1

Caption: Overview of representative anti-angiogenic drugs and their targets in the angiogenic pathway. FLT-3: Fms-like tyrosine kinase 3; KIT: Mast/stem cell growth factor receptor; MAP2K: Mitogen-activated protein kinase kinase; MAPK: Mitogen-activated protein kinase; PDGFR: Platelet derived growth factor receptor; PRKC: Protein kinase C; RAF1: Proto-oncogene c-RAF; VEGFA: Vascular endothelial growth factor A; VEGFR-1: Vascular endothelial growth factor receptor 1; VEGFR-2: Vascular endothelial growth factor receptor 2.
Paper: Biomarkers for Anti-Angiogenic Therapy in Cancer. Markus Wehland, et al. Int J Mol Sci. 2013 May;14(5):9338-9364. PMC3676786, F1
Pathway figure: Representative anti-angiogenic drugs and their targets in the angiogenic pathway
